Curated chemical-gene interactions, Comparative Toxicogenomics Database
Organism: Rattus norvegicus

The compound results in decreased degradation of protein:
- Igfbp5 (PMID 8894652)

Compound: benzamidine (MeSH C032157)
